Pathway: 7-cyano-7-deazaguanine biosynthesis
Organism: Shigella sonnei (strain Ss046)

Class: Purine metabolism

Member: 7-cyano-7-deazaguanine synthase, gene queC (SSON_0432), UniProt Q3Z4V4, EC 6.3.4.20
  7-carboxy-7-carbaguanine + NH4(+) + 2 ATP => 7-cyano-7-carbaguanine + 2 AMP + 2 diphosphate + 2 H(+) [RHEA:27982]
  7-carboxy-7-carbaguanine + ATP + H(+) => 7-carboxyadenylyl-7-carbaguanine + diphosphate [RHEA:85175]
  7-carboxyadenylyl-7-carbaguanine + NH4(+) => 7-amido-7-carbaguanine + AMP + 2 H(+) [RHEA:85179]
  7-amido-7-carbaguanine + ATP => 7-iminomethyladenylyl-7-carbaguanine + diphosphate [RHEA:85183]
  7-iminomethyladenylyl-7-carbaguanine => 7-cyano-7-carbaguanine + AMP + H(+) [RHEA:85187]
  Cofactors: Zn(2+)
  Function: Catalyzes the ATP-dependent conversion of 7-carboxy-7-deazaguanine (CDG) to 7-cyano-7-deazaguanine (preQ(0)).
  Evidence for the pathway: by sequence model
